Pathway figure: The pathway by which yeast make, accumulate and then consume ethanol
Paper: Resurrecting ancestral alcohol dehydrogenases from yeast. J Michael Thomson, et al. Nat Genet. ;37(6):630-635. PMC3618678, F1
Possible Homo sapiens genes, matched automatically to the figure's text: WDTC1, ADH1A, ADH4

Caption: The pathway by which yeast make, accumulate and then consume ethanol. Enzymes in red are associated with gene duplications that, according to the transition redundant exchange clock, arose nearly contemporaneously. The make-accumulate-consume pathway is boxed. The shunting of the carbon atoms from pyruvate into (and then out of, blue arrows) ethanol is energy-expensive, consuming a molecule of ATP (green) for every molecule of ethanol generated. This ATP is not consumed if pyruvate is oxidatively decarboxylated directly to acetyl-coenzyme A to enter the citric acid cycle directly (dashed arrow to the right). If dioxygen is available, the recycling of NADH does not need the acetaldehyde-to-ethanol reduction.
